EPO signaling pathway(JAK2 STAT1 STAT3 STAT5) ( EPO signaling pathway(JAK2 STAT1 STAT3 STAT5) )

Organism: Homo sapiens
Source: INOH (Pathway Commons 12) MI0035470

PMID: 15752978, 15561601

Child pathways:
- AKT(PKB)-Bad signaling ( EPO signaling pathway(JAK2 STAT1 STAT3 STAT5) )

Steps in order:

Step 1: Binding
Reaction: EPO [extracellular] + EPOR [integral component of plasma membrane] + EPOR [integral component of plasma membrane] -> EPO:JAK2:EPOR [plasma membrane]
Where:
  EPO: any of EPO
  EPOR: any of EPOR
  EPO:JAK2:EPOR = complex of EPO, JAK2:EPOR {form 2}
  JAK2:EPOR {form 2} = complex of JAK2, JAK2, EPOR {form 2}
  JAK2: any of JAK2
  EPOR {form 2} = complex of EPOR, EPOR
PMID: 15752978
Leads to: step 2

Step 2: Autophosphorylation
Reaction: JAK2 + JAK2 -> JAK2_p {phosphorylated} + JAK2_p {phosphorylated}
Location: extrinsic component of cytoplasmic side of plasma membrane
Where:
  JAK2_p: any of JAK2
PMID: 9794243, 9287210, 15561601
Leads to: step 3, step 19

Step 3: Phosphorylation
Reaction: EPOR + EPOR -> EPOR_p {3 x phosphorylated} + EPOR_p {3 x phosphorylated}
Location: integral component of plasma membrane
Enzyme or catalyst: JAK2_p {phosphorylated} [extrinsic component of cytoplasmic side of plasma membrane]
Where:
  EPOR_p: any of EPOR
PMID: 15752978
Leads to: step 11, step 17, step 4

Step 4: Binding
Reaction: EPOR_p {3 x phosphorylated} [integral component of plasma membrane] + STAT3 [cytosol] -> EPOR:JAK2:STAT3 {form 1} [plasma membrane]
Where:
  STAT3: any of STAT3
  EPOR:JAK2:STAT3 {form 1} = complex of JAK2_p {phosphorylated}, JAK2_p {phosphorylated}, STAT3, EPOR {form 1}
  EPOR {form 1} = complex of EPOR_p {3 x phosphorylated}, EPOR_p {3 x phosphorylated}
PMID: 15752978
Leads to: step 5

Step 5: Phosphorylation
Reaction: STAT3 -> STAT3_p {phosphorylated at 705}
Location: extrinsic component of cytoplasmic side of plasma membrane
Enzyme or catalyst: JAK2_p {phosphorylated}
Where:
  STAT3_p: any of STAT3
PMID: 15752978
Leads to: step 6

Step 6: Dissociation
Reaction: EPOR:JAK2:STAT3 {form 2} [plasma membrane] -> STAT3_p {phosphorylated at 705} [cytosol] + JAK2:EPOR {form 1} [plasma membrane]
Where:
  EPOR:JAK2:STAT3 {form 2} = complex of STAT3_p {phosphorylated at 705}, EPOR {form 1}, JAK2_p {phosphorylated}, JAK2_p {phosphorylated}
  JAK2:EPOR {form 1} = complex of JAK2_p {phosphorylated}, EPOR {form 1}, JAK2_p {phosphorylated}
PMID: 15752978
Leads to: step 7

Step 7: Binding
Reaction: STAT3_p {phosphorylated at 705} + STAT3_p {phosphorylated at 705} -> STAT3 homodimer
Location: cytosol
Where:
  STAT3 homodimer = complex of STAT3_p {phosphorylated at 705}, STAT3_p {phosphorylated at 705}
PMID: 12040185
Leads to: step 8

Step 8: Translocation
Reaction: STAT3 homodimer [cytosol] -> STAT3 homodimer [nucleus]
PMID: 12040185
Leads to: step 9, step 10

Step 9: Binding
Reaction: STAT3 homodimer [nucleus] + SIE (IGS_0000019) (DNA) [chromatin] -> STAT3 homodimer:SIE [nucleus]
Where:
  STAT3 homodimer:SIE = complex of SIE (IGS_0000019) (DNA), STAT3 homodimer
PMID: 12040185

Step 10: Binding
Reaction: STAT3 homodimer [nucleus] + GAS (IGS_0000018) (DNA) [chromatin] -> STAT3 homodimer:GAS [nucleus]
Where:
  STAT3 homodimer:GAS = complex of STAT3 homodimer, GAS (IGS_0000018) (DNA)
PMID: 12040185

Step 11: Binding
Reaction: EPOR_p {3 x phosphorylated} [integral component of plasma membrane] + STAT5 [cytosol] -> EPOR:JAK2:STAT5 {form 2} [plasma membrane]
Where:
  STAT5: any of STAT5B, STAT5A
  EPOR:JAK2:STAT5 {form 2} = complex of EPOR {form 1}, STAT5, JAK2_p {phosphorylated}, JAK2_p {phosphorylated}
PMID: 15752978
Leads to: step 12

Step 12: Phosphorylation
Reaction: STAT5 -> STAT5_p {phosphorylated}
Location: extrinsic component of cytoplasmic side of plasma membrane
Enzyme or catalyst: JAK2_p {phosphorylated}
Where:
  STAT5_p: any of STAT5B, STAT5A
PMID: 15752978
Leads to: step 13

Step 13: Dissociation
Reaction: EPOR:JAK2:STAT5 {form 1} [plasma membrane] -> JAK2:EPOR {form 1} [plasma membrane] + STAT5_p {phosphorylated} [cytosol]
Where:
  EPOR:JAK2:STAT5 {form 1} = complex of JAK2_p {phosphorylated}, JAK2_p {phosphorylated}, EPOR {form 1}, STAT5_p {phosphorylated}
PMID: 15752978
Leads to: step 14

Step 14: Binding
Reaction: STAT5_p {phosphorylated} + STAT5_p {phosphorylated} -> STAT5 homodimer
Location: cytosol
Where:
  STAT5 homodimer = complex of STAT5_p {phosphorylated}, STAT5_p {phosphorylated}
PMID: 16868550, 14564341, 15125881, 10379911, 15996891
Leads to: step 15

Step 15: Translocation
Reaction: STAT5 homodimer [cytosol] -> STAT5 homodimer [nucleus]
PMID: 14564341, 15996891, 10379911, 16868550, 15125881, 15561601
Leads to: step 16

Step 16: Binding
Reaction: STAT5 homodimer [nucleus] + GAS (IGS_0000018) (DNA) [chromatin] -> STAT5 homodimer:GAS [nucleus]
Where:
  STAT5 homodimer:GAS = complex of GAS (IGS_0000018) (DNA), STAT5 homodimer
PMID: 15561601, 10379911

Step 17: Binding
Reaction: EPOR_p {3 x phosphorylated} [integral component of plasma membrane] + p85 [cytosol] -> PI3K:JAK2:EPOR [plasma membrane]
Where:
  p85: any of PIK3R1, PIK3R2
  PI3K:JAK2:EPOR = complex of EPOR {form 1}, JAK2_p {phosphorylated}, PI3K {form 1}, JAK2_p {phosphorylated}
  PI3K {form 1} = complex of p110, p85
  p110: any of PIK3CD, PIK3CB, PIK3CA
PMID: 15752978
Leads to: step 18

Step 18: Phosphorylation
Reaction: p85 -> p85_p {phosphorylated}
Location: extrinsic component of cytoplasmic side of plasma membrane
Enzyme or catalyst: JAK2_p {phosphorylated}
Where:
  p85_p: any of PIK3R1, PIK3R2
PMID: 15752978

Step 19: Phosphorylation
Reaction: STAT1 -> STAT1_p {phosphorylated at 701}
Location: cytosol
Enzyme or catalyst: JAK2_p {phosphorylated} [extrinsic component of cytoplasmic side of plasma membrane]
Where:
  STAT1: any of STAT1
  STAT1_p: any of STAT1
PMID: 15752978
Leads to: step 20

Step 20: Binding
Reaction: STAT1_p {phosphorylated at 701} + STAT1_p {phosphorylated at 701} -> GAF
Location: cytosol
Where:
  GAF = complex of STAT1_p {phosphorylated at 701}, STAT1_p {phosphorylated at 701}
PMID: 12040185, 15561601
Leads to: step 21

Step 21: Translocation
Reaction: GAF [cytosol] -> GAF [nucleus]
PMID: 12040185
Leads to: step 22

Step 22: Binding
Reaction: GAS (IGS_0000018) (DNA) [chromatin] + GAF [nucleus] -> GAF:GAS [nucleus]
Where:
  GAF:GAS = complex of GAF, GAS (IGS_0000018) (DNA)
PMID: 12040185

Members (sub-pathways included) (186): ACVR1, ACVR1B, ACVR2A, ACVR2B, ACVRL1, AKT1, AKT2, AKT3, ALK, AMHR2, ARAF, BAD, BMPR1A, BMPR1B, BMPR2, BRAF, BTK, CAMK2A, CAMK2B, CAMK2D, CAMK2G, CCNH, CDC7, CDK1, CDK2, CDK3, CDK4, CDK5, CDK6, CDK7, CDK8, CDK9, CHUK, CSK, CSNK1A1, CSNK1D, CSNK1E, CSNK1G1, CSNK1G2, CSNK1G3, EGFR, EPO, EPOR, FGFR1, FGFR2, FGFR3, FGFR4, FLT1, FLT4, FYN, GFRA1, GRK2, GRK3, GRK4, GRK5, GRK6, GRK7, GSK3A, GSK3B, IGF1R, IGS_0000018, IGS_0000019, IKBKB, IKBKE, IKBKG, INSR, IRAK1, IRAK2, IRAK4, ITK, JAK1, JAK2, JAK3, KDR, KIT, LCK, LTK, MAP2K1, MAP2K2, MAP2K3, MAP2K4, MAP2K5, MAP2K6, MAP2K7, MAP3K1, MAP3K10, MAP3K11, MAP3K12, MAP3K13, MAP3K14, MAP3K2, MAP3K21, MAP3K3, MAP3K5, MAP3K7, MAP3K8, MAP3K9, MAP4K2, MAP4K3, MAPK1, MAPK10, MAPK11, MAPK12, MAPK13, MAPK14, MAPK3, MAPK7, MAPK8, MAPK9, MAPKAPK2, MAPKAPK3, MAPKAPK5, MET, MKNK1, MNAT1, MOS, MTOR, NGFR, NLK, NTRK1, PAK1, PAK2, PAK4, PAK5, PAK6, PDGFRA, PDGFRB, PDPK1, PIK3CA, PIK3CB, PIK3CD, PIK3R1, PIK3R2, PLK1, PLK3, PRKAA1, PRKAA2, PRKAB1, PRKAB2, PRKACA, PRKACB, PRKACG, PRKAG1, PRKAG2, PRKAG3, PRKAR1A, PRKAR1B, PRKAR2A, PRKAR2B, PRKCA, PRKCB, PRKCD, PRKCE, PRKCG, PRKCH, PRKCI, PRKCQ, PRKCZ, PRKG1, PRKG2, PTK2, PTK2B, RAF1, RIPK1, RIPK2, RIPK3, RPS6KA1, RPS6KA2, RPS6KA3, RPS6KA6, RPS6KB1, RPS6KB2, RYK, SRC, STAT1, STAT3, STAT5A, STAT5B, SYK, TEC, TGFBR1, TGFBR2, TYK2, WEE1, YWHAQ, ZAP70
Drosophila melanogaster genes: Akt
Caenorhabditis elegans genes: akt-1